Synechococcus elongatus PCC 7942: enzymatic reactions outside pathways, EC 1.8

Source: SynelCyc

Reactions:
- NAD(P)+ + a [protein]-dithiol <=> a [protein]-disulfide + NAD(P)H + H+ (EC 1.8.1.8; 1.6.4.4-RXN)
   enzyme: protein-disulfide reductase, encoded by txlA (SYNPCC7942_2128); located in inner membrane
- 2 reduced ferredoxin [iron-sulfur] cluster + an oxidized thioredoxin + 2 H+ <=> 2 oxidized ferredoxin [iron-sulfur] cluster + a reduced thioredoxin (EC 1.8.7.2; RXN-9944)
   enzyme: Ferredoxin-thioredoxin reductase, encoded by ftrC (SYNPCC7942_1734) + ftrV (SYNPCC7942_1131)
- a [protein]-L-methionine + an oxidized thioredoxin + H2O <=> a protein-L-methionine-(R)-S-oxide + a reduced thioredoxin (EC 1.8.4.12; 1.8.4.12-RXN)
   enzyme: peptide methionine sulfoxide reductase, encoded by msrB3 (SYNPCC7942_2436), msrA (SYNPCC7942_1937)
   enzyme: Methionine sulfoxide reductase B, encoded by msrB1 (SYNPCC7942_0352); located in membrane
   enzyme: Methionine sulfoxide reductase B, encoded by msrB2 (SYNPCC7942_2190)
- hydrogen sulfide + 6 oxidized ferredoxin [iron-sulfur] cluster + 3 H2O <=> sulfite + 6 reduced ferredoxin [iron-sulfur] cluster + 8 H+ (EC 1.8.7.1; SULFITE-REDUCTASE-FERREDOXIN-RXN)
   enzyme: Sulfite reductase, ferredoxin dependent, encoded by sir (SYNPCC7942_0019)
- an [apo BCAA dehydrogenase E2 protein] N6-dihydrolipoyl-L-lysine + NAD+ <=> a [BCAA dehydrogenase E2 protein] N6-lipoyl-L-lysine + NADH + H+ (EC 1.8.1.4; RXN-7719)
   enzyme: dihydrolipoamide dehydrogenase, encoded by lpdA (SYNPCC7942_1118)
- L-methionine + an oxidized thioredoxin + H2O <=> L-methionine-(S)-S-oxide + a reduced thioredoxin (EC 1.8.4.13; 1.8.4.13-RXN)
   enzyme: peptide methionine sulfoxide reductase, encoded by msrB3 (SYNPCC7942_2436), msrA (SYNPCC7942_1937)
   enzyme: Methionine sulfoxide reductase B, encoded by msrB1 (SYNPCC7942_0352); located in membrane
   enzyme: Methionine sulfoxide reductase B, encoded by msrB2 (SYNPCC7942_2190)
- a [lipoyl-carrier protein]-N6-[(R)-dihydrolipoyl]-L-lysine + NAD+ <=> a [lipoyl-carrier protein]-N6-[(R)-lipoyl]-L-lysine + NADH + H+ (EC 1.8.1.4; 1.8.1.4-RXN)
   enzyme: dihydrolipoamide dehydrogenase, encoded by lpdA (SYNPCC7942_1118), pdhD (SYNPCC7942_1198)
- a [protein]-L-methionine + an oxidized thioredoxin + H2O <=> a protein-L-methionine-S-oxide + a reduced thioredoxin (EC 1.8.4.11; RXN-8668)
   enzyme: Methionine sulfoxide reductase B, encoded by msrB2 (SYNPCC7942_2190)
   enzyme: peptide methionine sulfoxide reductase, encoded by msrA (SYNPCC7942_1937), msrB3 (SYNPCC7942_2436)
   enzyme: Methionine sulfoxide reductase B, encoded by msrB1 (SYNPCC7942_0352); located in membrane
